Complex: ARHGEF7-GIT2-PAK1 complex
Species: Homo sapiens
Database: CORUM
Synonyms: PKL-PIX-PAK1 complex
Functions: T cell receptor signaling pathway; regulation of T cell activation
Cell line: Jurkat cells
Purification: anti tag coimmunoprecipitation
Reference: PMID 11157752

Subunits (3):
- ARHGEF7 (Rho guanine nucleotide exchange factor 7): Rho guanine nucleotide exchange factor 7
- GIT2 (GIT ArfGAP 2): ARF GTPase-activating protein GIT2
- PAK1 (p21 (RAC1) activated kinase 1): Serine/threonine-protein kinase PAK 1
